UCP2 (uncoupling protein 2 (mitochondrial, proton carrier))
Signalling relations curated in SPIKE. Organism: Homo sapiens.

- Upstream: MYC inhibits (-) UCP2 by transcription regulation. MYC putative target genes [Zeller 2006, PMID 17093053]
- Interacts with: YWHAQ (IP) [PMID 16713569]; YWHAB (IP) [PMID 16189514]